Siae (MGI:MGI:104803)
GO-CAM causal activity model. Organism: Mus musculus.

Other statements:
- Siae (located in lysosome) [direct assay: PMID 29514215]